MNXR136856: acyl-coa dehydrogenase (c14:1(c5))

Reaction: FADH2 + trans,cis-tetradec-2,4-enoyl-coa = FAD + cis-tetradec-4-enoyl-coa
Not balanced or not checked.

The same reaction in each source database:
- ModelSEED rxn12270 (acyl-coa dehydrogenase (c14:1(c5)); C14:1(C5)-COA-DEHYDROGENASE-RXN): FAD + cis-tetradec-4-enoyl-coa = FADH2 + trans,cis-tetradec-2,4-enoyl-coa
